Reaction: a cathepsin X substrate (MNXM1089710) + H2O (WATER) = an L-alpha-amino acid (MNXM381) + C-terminal proteinogenic amino-acid residue (MNXM729060)
Not balanced or not checked.
Compounds:
- a cathepsin X substrate (MNXM1089710; metacycM:Cathepsin-X-Substrates), C4H4N2O3*3, charge -1, SMILES [*]N[C@@H]([*])C(=O)N[C@@H]([*])C(=O)[O-]
- H2O (WATER; mnx:WATER), H2O, charge 0, SMILES [H]O[H]
- an L-alpha-amino acid (MNXM381; chebi:59869), C2H4NO2*, charge 0, SMILES [*][C@H]([NH3+])C(=O)[O-]
- C-terminal proteinogenic amino-acid residue (MNXM729060; chebi:90782), C2H2NO2*2, charge -1, SMILES [*]N[C@@H]([*])C(=O)[O-]

The same reaction in each source database:
- MetaCyc: a cathepsin X substrate + H2O => a peptide + an L-amino acid

Names: cathepsin X
EC numbers: 3.4.18.1 (cathepsin X)
Source identifiers: MetaCyc 3.4.18.1-RXN
MetaNetX MNXR151109
